TMEM54 (transmembrane protein 54)
Signalling relations curated in SPIKE. Organism: Homo sapiens.

Upstream: ATM regulates (effect not stated) TMEM54 by phosphorylation. Shelly